One subsystem of iMM1415, a genome-scale metabolic model of Mus musculus: 5 reactions and 11 genes.

1. Adenosylhomocysteinase, EC 3.3.1.1
   S-Adenosyl-L-homocysteine + H2O ⇌ Adenosine + L-Homocysteine  (cytosol)
   Genes: Ahcy or Ahcyl1 or Ahcyl1

2. Cystathionine beta synthase, EC 4.2.1.22
   L-Homocysteine + L-Serine → L-Cystathionine + H2O  (cytosol)
   Genes: Cbs

3. Methionine synthase, EC 2.1.1.13
   5-Methyltetrahydrofolate + L-Homocysteine → H+ + L-Methionine + 5,6,7,8-Tetrahydrofolate  (cytosol)
   Genes: Mtr

4. Methionine adenosyltransferase, EC 2.5.1.6
   ATP C10H12N5O13P3 + H2O + L-Methionine → S-Adenosyl-L-methionine + Phosphate + Diphosphate  (cytosol)
   Genes: Mat1a or (Mat2b and Mat2a) or (Mat2b and Mat2a)

5. DNA (cytosine-5-)-methyltransferase, nucleus, EC 2.1.1.37
   S-Adenosyl-L-methionine + DNA → S-Adenosyl-L-homocysteine + DNA 5-methylcytosine + H+  (nucleus)
   Genes: Trdmt1 or Dnmt3a or Trdmt1 or Trdmt1 or Dnmt3a or Dnmt3b or Trdmt1 or Dnmt3b or Dnmt3b or Dnmt3a or Dnmt1 or Trdmt1 or Dnmt3b or Dnmt3a or Trdmt1

Genes: Ahcy, Ahcyl1, Cbs, Trdmt1, Dnmt3a, Dnmt3b, Dnmt1, Mat1a, Mat2b, Mat2a, Mtr

Subsystem: Methionine Metabolism